ciguatoxin 3C
Mus musculus, Comparative Toxicogenomics Database, MeSH C466858

Ciguatoxin 3C results in decreased expression of protein:
- Gria2, Grin2a, Grin2b (PMID 25945544)

Ciguatoxin 3C results in increased expression of mRNA:
- Arc, Egr1 (PMID 25945544)

Interactions in context:
- Tetrodotoxin inhibits the reaction [ciguatoxin 3C results in increased expression of ARC mRNA] (PMID 25945544)
- Tetrodotoxin inhibits the reaction [ciguatoxin 3C results in increased expression of EGR1 mRNA] (PMID 25945544)
- Tetrodotoxin inhibits the reaction [ciguatoxin 3C results in decreased expression of GRIA2 protein] (PMID 25945544)
- Tetrodotoxin inhibits the reaction [ciguatoxin 3C results in decreased expression of GRIN2A protein] (PMID 25945544)
- Tetrodotoxin inhibits the reaction [ciguatoxin 3C results in decreased expression of GRIN2B protein] (PMID 25945544)

Effects on cell and tissue processes:
- ciguatoxin 3C affects excitatory postsynaptic potential, in Cerebral Cortex, Neurons, Cells, Cultured (PMID 25945544)
- ciguatoxin 3C results in increased positive regulation of membrane depolarization, in Cerebral Cortex, Neurons, Cells, Cultured (PMID 25945544)
- ciguatoxin 3C results in increased positive regulation of voltage-gated sodium channel activity, in Cerebral Cortex, Neurons, Cells, Cultured (PMID 25945544)
